One subsystem of iEcSMS35_1347, a genome-scale metabolic model of Escherichia coli SMS-3-5: 8 reactions and 6 genes.

reaction | equation | compartment | EC | gene rule | PMID
Tartrate facilitated transport periplasm | L-tartrate [periplasm] <=> L-tartrate [cytosol] | several | - | - | -
Aminoimidazole riboside facilitated transport periplasm | Aminoimidazole-riboside [periplasm] <=> Aminoimidazole-riboside [cytosol] | several | - | - | -
L cystine uptake via ABC system periplasm | ATP [cytosol] + L Cystine [periplasm] + H2O [cytosol] => ADP [cytosol] + L Cystine [cytosol] + H+ [cytosol] + Phosphate [cytosol] | several | 3.6.3.21 | - | -
Salicin transport via PEPPyr  periplasm | Phosphoenolpyruvate [cytosol] + Salicin [periplasm] => Pyruvate [cytosol] + Salicin 6-phosphate [cytosol] | several | - | EcSMS35_1635 and EcSMS35_1634 and EcSMS35_1633 | -
D-xylose transport in via proton symport (periplasm) | H+ [periplasm] + D-Xylose [periplasm] => H+ [cytosol] + D-Xylose [cytosol] | several | - | xlyP [EcSMS35_0020] | -
Oxaloacetate transport via proton symport 2 H  periplasm | 2 H+ [periplasm] + Oxaloacetate [periplasm] => 2 H+ [cytosol] + Oxaloacetate [cytosol] | several | - | dctA [EcSMS35_3836] | -
4 hydroxyphenylacetate transport in via proton symport periplasm | 4-Hydroxyphenylacetate [periplasm] + H+ [periplasm] => 4-Hydroxyphenylacetate [cytosol] + H+ [cytosol] | several | - | EcSMS35_2381 | -
Cellobiose transport via PEPPyr  periplasm | Cellobiose [periplasm] + Phosphoenolpyruvate [cytosol] => Cellobiose 6 phosphate [cytosol] + Pyruvate [cytosol] | several | - | EcSMS35_1635 and EcSMS35_1634 and EcSMS35_1633 | -

Subsystem: Transport Inner Membrane